Organism: Streptococcus pyogenes serotype M5 (strain Manfredo)

Sub-pathway: S-adenosyl-L-methionine from L-methionine
Step 1 of 1: S-adenosylmethionine synthase, gene metK (SpyM50751), UniProt A2RE06, EC 2.5.1.6
  L-methionine + ATP + H2O = S-adenosyl-L-methionine + phosphate + diphosphate [RHEA:21080]
  Cofactors: Mg(2+), K(+)
  Location: Cytoplasm
  Evidence for the pathway: by sequence model

Pathway: S-adenosyl-L-methionine biosynthesis (amino-acid biosynthesis) in Streptococcus pyogenes serotype M5 (strain Manfredo).
